Organism: Bifidobacterium animalis subsp. lactis (strain AD011)

Member: Elongation factor P, gene efp (BLA_1151), UniProt B8DTW0
  Location: Cytoplasm
  Function: Involved in peptide bond synthesis. Stimulates efficient translation and peptide-bond synthesis on native or reconstituted 70S ribosomes in vitro. Probably functions indirectly by altering the affinity of the ribosome for aminoacyl-tRNA, thus increasing their reactivity as acceptors for peptidyl transferase.
  Evidence for the pathway: by sequence model

Pathway: polypeptide chain elongation (protein biosynthesis) in Bifidobacterium animalis subsp. lactis (strain AD011).
